MFS transporter, SP family, arabinose:H+ symporter
KEGG ortholog K02100
Symbol: araE

[Functional classification]
* KEGG Orthology (KO) > Brite Hierarchies > Protein families: signaling and cellular processes > Transporters
* Transporters > Major facilitator superfamily (MFS) > Sugar transporters > Sugar porter (SP) family

[Genes in model organisms]
* Escherichia coli K-12 MG1655: araE
* Bacillus subtilis subsp. subtilis 168: araE

[Cross-references]
* COG: COG2814
* TC: 2.A.1.1.2 2.A.1.1.55

[References]
* Sa-Nogueira I and Ramos SS. Cloning, functional analysis, and transcriptional regulation of the Bacillus subtilis araE gene involved in L-arabinose utilization. J Bacteriol 179:7705-11 (1997) PMID:9401028
* Khlebnikov A et al. Homogeneous expression of the P(BAD) promoter in Escherichia coli by constitutive expression of the low-affinity high-capacity AraE transporter. Microbiology (Reading) 147:3241-7 (2001) PMID:11739756
